Gmppa mouse PMID:33755596
GO-CAM causal activity model. Organism: Mus musculus.

Activities in causal order:
1. activity of Gmppa [PMID 33755596]
   occurs in: skeletal muscle [PMID 33755596]
   is causally upstream of or within GDP-mannose metabolic process [PMID 33755596]

2. activity of Gmppa [PMID 33755596]
   is causally upstream of or within neuromuscular process [PMID 33755596]

3. activity of Gmppa [PMID 33755596]
   is causally upstream of or within step 4 (glycoprotein biosynthetic process) [PMID 33755596]

4. glycoprotein biosynthetic process

5. activity of Gmppa [PMID 33755596]
   is causally upstream of or within cognition [PMID 33755596]

6. activity of Gmppa [PMID 33755596]
   is causally upstream of or within motor behavior [PMID 33755596]

7. activity of Gmppa [PMID 33755596]
   is causally upstream of or within telencephalon development [PMID 33755596]

8. activity of Gmppa [PMID 33755596]
   is causally upstream of or within neuron apoptotic process [PMID 33755596]

9. activity of Gmppa [PMID 33755596]
   is causally upstream of or within skeletal muscle organ development [PMID 33755596]

10. activity of Gmppa [PMID 33755596]
   is causally upstream of or within GDP-mannose biosynthetic process [PMID 33755596]

11. activity of Gmppa [PMID 33755596]
   is causally upstream of or within glycoprotein metabolic process [PMID 33755596]

12. activity of Gmppa [PMID 33755596]
   is causally upstream of or within muscle organ morphogenesis [PMID 33755596]

Gene products: Gmppa